4-amino-4-deoxy-alpha-L-arabinose undecaprenyl phosphate biosynthesis in Shigella flexneri

Class: Glycolipid biosynthesis

Sub-pathway: 4-amino-4-deoxy-alpha-L-arabinose undecaprenyl phosphate from UDP-4-deoxy-4-formamido-beta-L-arabinose and undecaprenyl phosphate
Step 1 of 2: Undecaprenyl-phosphate 4-deoxy-4-formamido-L-arabinose transferase, gene arnC (SF2333), UniProt Q7UC63, EC 2.4.2.53
  UDP-4-deoxy-4-formamido-beta-L-arabinose + di-trans,octa-cis-undecaprenyl phosphate = 4-deoxy-4-formamido-alpha-L-arabinopyranosyl di-trans,octa-cis-undecaprenyl phosphate + UDP [RHEA:27722]
  Location: Cell inner membrane; Multi-pass membrane protein
  Function: Catalyzes the transfer of 4-deoxy-4-formamido-L-arabinose from UDP to undecaprenyl phosphate. The modified arabinose is attached to lipid A and is required for resistance to polymyxin and cationic antimicrobial peptides.
  Evidence for the pathway: by sequence model
Step 2 of 2: Probable 4-deoxy-4-formamido-L-arabinose-phosphoundecaprenol deformylase ArnD, gene arnD (SF2335), UniProt Q83KB7, EC 3.5.1.n3
  4-deoxy-4-formamido-alpha-L-arabinopyranosyl di-trans,octa-cis-undecaprenyl phosphate + H2O = 4-amino-4-deoxy-alpha-L-arabinopyranosyl di-trans,octa-cis-undecaprenyl phosphate + formate [RHEA:27734]
  Evidence for the pathway: by sequence model
